CDH11: pathway-derived functional interactions
Reactome functional interaction network. Organism: Homo sapiens.

CDH11 is acted on by [catalysis, same complex, shared input] CTNNB1.
CDH11 is acted on by [expression control] HDAC2.
CDH11 is functionally linked, without direction, to [same complex, shared input] ACTA1, ACTA2, ACTB, ACTBL2, ACTC1, ACTG1, ACTG2, AMOT, ANGPTL4, CDH24, CDH8, CTNNA1, CTNNA2, CTNND1, JUP.
CDH11 is functionally linked, without direction, to [same complex] CTNNA3, CTNNAL1.
CDH11 is functionally linked, without direction, to [shared input] CDH1, CDH10, CDH12, CDH13, CDH15, CDH16, CDH17, CDH18, CDH19, CDH20, CDH22, CDH23, CDH3, CDH4, CDH5, CDH6, CDH7, CDH9, CDHR1, CDHR2, CELSR1, CELSR2, CELSR3, DCHS1, FAT1, FAT2, PCDH1, PCDH10, PCDH11X, PCDH11Y, PCDH12, PCDH15, PCDH20, PCDH7, PCDH8, PCDH9, PCDHA1, PCDHA10, PCDHA11, PCDHA12, PCDHA13, PCDHA2, PCDHA3, PCDHA4, PCDHA5, PCDHA6, PCDHA7, PCDHA8, PCDHA9, PCDHAC1, PCDHAC2, PCDHB1, PCDHB10, PCDHB11, PCDHB12, PCDHB13, PCDHB14, PCDHB15, PCDHB16, PCDHB2, PCDHB3, PCDHB4, PCDHB5, PCDHB6, PCDHB7, PCDHB8, PCDHGA1, PCDHGA10, PCDHGA11, PCDHGA12, PCDHGA2, PCDHGA3, PCDHGA5, PCDHGA6, PCDHGA7, PCDHGA8, PCDHGB1, PCDHGB2, PCDHGB4, PCDHGB6, PCDHGB7, PCDHGC3, PCDHGC4, PCDHGC5.